An enzyme

Reaction:
codeine + NADP+ = codeinone + NADPH + H+

Reactions in KEGG:
Morphine + NADP+ <=> Morphinone + NADPH + H+ (R03592)
Codeine + NADP+ <=> Codeinone + NADPH + H+ (R05124)

Substrates:
codeine; NADP+

Products:
codeinone; NADPH; H+

Pathways:
Isoquinoline alkaloid biosynthesis (map00950)
Metabolic pathways (map01100)
Biosynthesis of secondary metabolites (map01110)

This enzyme is codeinone reductase (NADPH).
EC 1.1.1.247
Class: Oxidoreductases > Acting on the CH-OH group of donors > With NAD+ or NADP+ as acceptor
Systematic name: codeine:NADP+ oxidoreductase

Comment:
Catalyses the reversible reduction of codeinone to codeine, which is a direct precursor of morphine in the opium poppy plant, Papaver somniferum.

Orthologs:
codeinone reductase (COR1, K13394)

History:
EC 1.1.1.247 created 1999, modified 2001

References:
Lenz R and Zenk MH. Stereoselective reduction of codeinone, the penultimate step during morphine biosynthesis in Papaver somniferum. Tetrahedron Lett 36:2449-2452 (1995)
Lenz R and Zenk MH. Purification and properties of codeinone reductase (NADPH) from Papaver somniferum cell cultures and differentiated plants. Eur J Biochem 233:132-9 (1995) PMID:7588736
